Atg4d: innate immunity interactions
Curated in InnateDB. Organism: Mus musculus.

- Complex of 291 interactors (physical association; G3bp1 rna, Mug1 rna, Sepsecs rna, Kif24 rna, Rtn3 rna, Tmem210 rna, Bpifb5 rna, Bcas1 rna, Mamld1 rna, 4933411K16Rik rna, Mfge8 rna, Tead3 rna, Cope rna, P4htm rna, Dnttip1 rna, Rab11fip2 rna, Dnajc10 rna, Src rna, Fbxo28 rna, Fstl4 rna, Mrpl15 rna, Zc3h10 rna, Mob3b rna, Mt4 rna, Bdkrb1 rna, Hmox1 rna, 6030452D12Rik rna, Ubr3 rna, Ikbke rna, Ctnna1 rna, Dcaf7 rna, Kndc1 rna, Camk1g rna, Dcaf5 rna, Hira rna, Ranbp2 rna, Kpnb1 rna, Mink1 rna, BC025446 rna, 1700019G17Rik rna, Ddx17 rna, Taar9 rna, Pgf rna, Mapk8ip2 rna, Rps2 rna, Slc25a4 rna, Chid1 rna, Slc25a1 rna, Pycrl rna, Tmprss3 rna, Gm6460 rna, Draxin rna, Tnxb rna, Fus rna, Rangap1 rna, Stk17b rna, Gtpbp6 rna, Fgfr4 rna, Miox rna, 2310061C15Rik rna, Tnrc6c rna, Nlrc5 rna, Epn1 rna, Dlst rna, Neu1 rna, Asb13 rna, Rere rna, Luc7l2 rna, Srsf1 rna, Ccnc rna, Ebf4 rna, Chd4 rna, Mknk2 rna, Hadh rna, Scarf2 rna, 2310036O22Rik rna, Acsf2 rna, Cxcr4 rna, Ddi2 rna, Mtch2 rna, Zfp692 rna, Ifngr2 rna, March6 rna, Rundc3a rna, Snhg3 rna, Kpna2 rna, Sox15 rna, BC005537 rna, Hdac10 rna, Pcsk7 rna, Npm3 rna, Pfkl rna, Gabarap rna, Serpina10 rna, Ddx51 rna, Sdk2 rna, Csnk1g2 rna, Pi4ka rna, Rnf115 rna, Sumo3 rna, Gnpat rna, Masp2 rna, Tbrg4 rna, Vamp2 rna, Sdf2l1 rna, Alg9 rna, Cth rna, Parvg rna, Tssk5 rna, Sh3rf1 rna, Zranb2 rna, Sec24c rna, Recql5 rna, Psmd6 rna, Parl rna, Rsl24d1 rna, Rnf5 rna, Mdn1 rna, Rab4b rna, Rexo1 rna, Thumpd3 rna, Atp13a2 rna, Pou2af1 rna, Timm23 rna, Chd3 rna, Tmbim6 rna, Ifrd2 rna, Srsf5 rna, Gnas rna, Smg5 rna, Hnrnpab rna, Mal rna, Pex19 rna, Srpr rna, Rnf4 rna, Olfr1163 rna, Traf2 rna, Bap1 rna, Aspa rna, Shisa5 rna, Acaca rna, Ddx50 rna, Olfr684 rna, Rbx1 rna, Coq6 rna, Dtnb rna, Eif4g1 rna, Morc2a rna, Opn5 rna, Anapc2 rna, Lrrc33 rna, Rabggtb rna, Pdia6 rna, Tcf3 rna, Glt8d1 rna, Wdr61 rna, Inhbb rna, Adnp2 rna, Ilf3 rna, Ubp1 rna, Ranbp3 rna, R3hdm1 rna, Mcm7 rna, Xrn2 rna, Hiat1 rna, Mcm4 rna, Pa2g4 rna, P2rx4 rna, Dand5 rna, Slc29a1 rna, Elovl1 rna, Ccna2 rna, Rbm38 rna, Dtymk rna, Appbp2 rna, ORF61 rna, Mef2d rna, Mkrn1 rna, Tkt rna, Ddx49 rna, Dgkz rna, Amy1 rna, Nat10 rna, Ankzf1 rna, Cabin1 rna, Ptp4a2 rna, Lactb2 rna, Pml rna, Imp3 rna, Polr2d rna, Bst2 rna, Emd rna, 2010204K13Rik rna, D4Wsu53e rna, Lrrc71 rna, Rcl1 rna, Arhgap23 rna, Ahcy rna, Bhlhe40 rna, Cyb5r1 rna, Bag3 rna, Ivns1abp rna, Lphn1 rna, Ak2 rna, Spcs3 rna, Tug1 rna, Nedd8 rna, B4galt1 rna, Pitpnm2 rna, 2410001C21Rik rna, Actc1 rna, Rasal1 rna, Rnf123 rna, TDPOZ1 rna, 1300001I01Rik rna, Xrcc6bp1 rna, Rer1 rna, Cyb5b rna, Pcnp rna, Stmn1 rna, Nup62 rna, Gna11 rna, Ncapd2 rna, Dpp7 rna, Vipas39 rna, Arfgap1 rna, Cd72 rna, Mll2 rna, Klhdc2 rna, Mll3 rna, Rmnd1 rna, 2810008D09Rik rna, Wdr77 rna, Slc35c2 rna, Tlk2 rna, Pdcd6 rna, Irf3 rna, Rgl2 rna, Rrnad1 rna, Clk1 rna, BC005624 rna, Zcchc17 rna, Fermt3 rna, Dync1li1 rna, Ing4 rna, Ace rna, Mettl22 rna, Tef rna, Dnaja3 rna, Pafah1b3 rna, Pdcd11 rna, Atp2a1 rna, Sall1 rna, Ctsa rna, Atg4d rna, Rbm6 rna, Slc25a12 rna, Psmb7 rna, Dctn2 rna, Ino80 rna, Chtop rna, Fbxl3 rna, Bmi1 rna, Csnk1d rna, Arl1 rna, Clcn4-2 rna, Tuba3a rna, Oxct1 rna, Trim25 rna, Tbc1d23 rna, Pnp rna, Mbtd1 rna, Trim11 rna, Akt3 rna, Kif1c rna, Prpsap1 rna, Smap2 rna, Larp1 rna, Olfr456 rna, Supt4h1 rna, Spata2 rna, Uhrf1bp1l rna, Sae1 rna). rna immunoprecipitation, B cell, spleen, PMID 23553835